TRNA-queuosine biosynthesis in Leptospira biflexa serovar Patoc (strain Patoc 1 / ATCC 23582 / Paris)

Class: tRNA modification

Member: Queuine tRNA-ribosyltransferase, gene tgt (LEPBI_I2329), UniProt B0SKS9, EC 2.4.2.29
  7-aminomethyl-7-carbaguanine + guanosine(34) in tRNA = 7-aminomethyl-7-carbaguanosine(34) in tRNA + guanine [RHEA:24104]
  Cofactors: Zn(2+)
  Evidence for the pathway: by sequence model
